Pathway figure: Pathways Linking Nicotinamide Adenine Dinucleotide Phosphate Production to Endoplasmic Reticulum Protein Oxidation and Stress
Paper: Pathways Linking Nicotinamide Adenine Dinucleotide Phosphate Production to Endoplasmic Reticulum Protein Oxidation and Stress. Erica R. Gansemer, et al. Front Mol Biosci. 2022;9:858142. PMC9114485, F2
Automatic matches of the figure's words to Homo sapiens gene names (unchecked): ME1, IDH2, ALDH1L2, SHMT2, MTHFD2, SHMT1, MTHFD1, ALDH1L1

Caption: Pathways producing NADPH. Cells contain three subcellular pools of NADPH. In the cytosol, NADPH is produced by G6PD, the rate limiting step of the pentose phosphate pathway, as well as IDH1 and ME1, which are isozymes associated with the TCA cycle. In the mitochondria, NADPH is produced by IDH2, a TCA cycle isozyme, and two enzymes associated with one carbon (1C) metabolism: ALDH2L1 and MTHFD2. IDH1, IDH2, and MTHFD2 can proceed in the reverse direction, consuming NADPH in the process. MTHFD2 can also use NAD+ as a cofactor and generate NADH. In the ER, H6PD—a homolog of G6PD—generates NADPH from glucose-6-phosphate. The relative contribution of each pathway varies by cell type, and there is evidence of crosstalk between NADPH-producing enzymes to maintain optimal NADPH levels.
